SynGO synapse annotation of Neo1
GO-CAM causal activity model. Organism: Mus musculus.
Rationale: Figure 4: Neo1 binds in trans to Cbln4/Nrxn1α-SS4+ complexes, forming bona fide adhesion complexes. Figure 2: Cbln4 deletion in the EC selectively blocks LTP at EC→DG synapses. (EC = entorhinal cortex, DG = dentate gyrus). Figure 5: Postsynaptic deletion of Neo1 in the DG severely impaired LTP in EC→DG synapses of both MPP (Fig. 5 E-G) and LPP connections (Fig. 5 H-J), similar to the presynaptic deletion of Cbln4 in the EC (Fig. 1). Taken together, authors concluded that Cbln4 connects presynaptic Neurexins with postsynaptic neogenin-1 (Neo1) into a transsynaptic complex (with Neo1 in the PSD membrane, Fig. 6).. Experimental description: Supplementary M&M: "All mouse experiments were performed in accordance with protocols approved by the Administrative Panel on Laboratory Animal Care (APLAC) at Stanford University. Cbln4 and Neo1 conditional KO (cKO) mice were previously described (PMID: 27143755, PMID: 28714144). Neo1 cKO mice have LoxP sites flanking the exon 1 of Neo1 gene. Wild type CD-1 mice were obtained from Charles River Laboratories."
Gene products: Neo1

Annotated activities:
1. activity of Neo1 [author statement without traceable support, cell-free assay, confocal microscopy, electrophysiology assay, knockout, over expression analysis: PMID 35544694]
   occurs in: postsynaptic density membrane (part of glutamatergic synapse (part of hippocampal formation)) [PMID 35544694]